Main metabolic pathways of fermented mung beans
Untargeted metabolomics reveals phenolic compound dynamics during mung bean fermentation. Shuangjing Lang, et al. Food Chem X. 2025 Oct;31(NA). PMC12596981, F8

Main metabolic pathways of fermented mung beans. NS:The heat map shows the differential expression of metabolites: red indicates upregulation, blue indicates downregulation, and white indicates no significant change. The comparison from left to right is UFM vs FM2, FM2 vs FM4, FM4 vs FM6, FM6 vs FM8, and FM8 vs FM10. (For interpretation of the references to color in this figure legend, the reader is referred to the web version of this article.)
